Reaction: urea + beta-alanine = 3-guanidinopropanoate + H2O
Mass and charge balanced.

The same reaction in each source database:
- KEGG: 3-Guanidinopropanoate + H2O <=> beta-Alanine + Urea
- MetaCyc: H2O + 3-guanidinopropanoate = urea + beta-alanine
- Rhea: 3-guanidinopropanoate + H2O = urea + beta-alanine
- SABIO-RK: H2O + 3-Guanidinopropanoate = Urea + beta-Alanine
- ModelSEED: H2O + 3-Guanidinopropanoate = Urea + beta-Alanine

Names: 3-guanidinopropanoate amidinopropionase; 3-Guanidinopropanoate amidinopropionase; GPH; GPase; R00913; guanidinopropionase; guanidinobutyrase
EC numbers: 3.5.3.17 (guanidinopropionase); 3.5.3.7 (guanidinobutyrase)
Source identifiers: KEGG R00913, MetaCyc GUANIDINOPROPIONASE-RXN, Rhea 16029, SABIO-RK 1233, ModelSEED rxn00662
MetaNetX MNXR106746
